BgrT4 - Bifidobacteriaceae
Bifidobacteriaceae, RegPrecise 3

Biological process: Beta-glucosides utilization
Regulator family: TetR
Regulator type: Transcription factor
Genomes: Bifidobacterium adolescentis ATCC 15703 (4 genes); Bifidobacterium dentium Bd1 (6 genes)
Most common sites: AGTAACTGCTTAGTTAAA, TTTAACTAAGCAGTTACT, TCTAACTTAGTAATTACT, TTTAACTAAGTAGTTACT, ATTAACTACGTAGTTAAT, ATTAACTATGTAGTTAAT

Regulated gene orthologs, most conserved first:
- bgrT4 (Predicted beta-glucoside specific transcriptional regulator, TetR family): 2 of 2 genomes (BAD_1210, BDP_1682)
- bglT (Predicted beta-glucoside permease, MFS family): 2 of 2 genomes (BAD_1209, BDP_1681)
- bglY (Glucan 1,3-beta-glucosidase precursor (EC 3.2.1.58)): 2 of 2 genomes (BAD_1204, BDP_1678)
- xynB (Beta-xylosidase (EC 3.2.1.37)): 2 of 2 genomes (BAD_1203, BDP_1677)
- bglX4 (Beta-glucosidase (EC 3.2.1.21)): 1 of 2 genomes (BDP_0208)
- bglT4 (Predicted beta-glucoside permease, MFS family): 1 of 2 genomes (BDP_0209)
